MNXR153024: Asp-tRNA(Asn):L-glutamine amido-ligase (ADP-forming)

Reaction: 2 H(+) (MNXM1) + ADP (MNXM40333) + L-glutamate (MNXM741173) + L-Asparaginyl-tRNA(Asn) (MNXM741176) + phosphate (MNXM9) = L-glutamine (MNXM37) + ATP (MNXM3) + L-Aspartyl-tRNA(Asn) (MNXM730167) + H2O (WATER)
Mass and charge balanced.
Compounds:
- H(+) (MNXM1; mnx:PROTON), H, charge 1, SMILES [H+]
- ADP (MNXM40333; chebi:456216), C10H12N5O10P2, charge -3, SMILES NC1=NC=NC2=C1N=CN2[C@@H]1O[C@H](COP(=O)([O-])OP(=O)([O-])[O-])[C@@H](O)[C@H]1O
- L-glutamate (MNXM741173; chebi:29985), C5H8NO4, charge -1, SMILES [NH3+][C@@H](CCC(=O)[O-])C(=O)[O-]
- L-Asparaginyl-tRNA(Asn) (MNXM741176; keggC:C03402), C19H31N2O18P2*3, charge 0, SMILES [*][C@@H]1O[C@H](COP(=O)(O)O[C@H]2[C@@H](O)[C@H]([*])O[C@@H]2COP(=O)(O)O[C@H]2[C@@H](O)[C@H]([*])O[C@@H]2CO)[C@@H](OC(=O)[C@@H](N)CC(N)=O)[C@H]1O
- phosphate (MNXM9; chebi:43474), HO4P, charge -2, SMILES [H]OP(=O)([O-])[O-]
- L-glutamine (MNXM37; chebi:58359), C5H10N2O3, charge 0, SMILES NC(=O)CC[C@H]([NH3+])C(=O)[O-]
- ATP (MNXM3; chebi:30616), C10H12N5O13P3, charge -4, SMILES NC1=NC=NC2=C1N=CN2[C@@H]1O[C@H](COP(=O)([O-])OP(=O)([O-])OP(=O)([O-])[O-])[C@@H](O)[C@H]1O
- L-Aspartyl-tRNA(Asn) (MNXM730167; keggC:C06113), C19H30NO19P2*3, charge 0, SMILES [*][C@@H]1O[C@H](COP(=O)(O)O[C@H]2[C@@H](O)[C@H]([*])O[C@@H]2COP(=O)(O)O[C@H]2[C@@H](O)[C@H]([*])O[C@@H]2CO)[C@@H](OC(=O)[C@@H](N)CC(=O)O)[C@H]1O
- H2O (WATER; mnx:WATER), H2O, charge 0, SMILES [H]O[H]
EC numbers: 6.3.5.6 (asparaginyl-tRNA synthase (glutamine-hydrolyzing))

The same reaction in each source database:
- KEGG R04212 (Asp-tRNA(Asn):L-glutamine amido-ligase (ADP-forming)): L-Asparaginyl-tRNA(Asn) + L-Glutamate + Orthophosphate + ADP <=> L-Aspartyl-tRNA(Asn) + L-Glutamine + ATP + H2O
